ATIC (Homo sapiens): relations recorded in PathBank
The pairs below are inferred automatically from reactions and complexes. Any citations are for those, not for the pair itself.

ATIC catalyses a step that follows the step catalysed by ALDH1L1 [PMID 2733692, 9378707, 11948179, 14966129]; DHFR [PMID 6504041, 9378707, 11948179, 14966129]; FTCD; MTHFD1 [PMID 1881876, 2786332, 9378707, 11948179, 14966129]; MTHFD1L [PMID 9378707, 16171773]; MTHFD2; MTR [PMID 8968736, 9013615, 9378707, 11948179, 14966129].
ATIC catalyses a step that precedes the step catalysed by ALDH1L1 [PMID 2733692, 9378707, 11948179, 14966129]; DHFR [PMID 6504041, 9378707, 11948179, 14966129]; FPGS [PMID 1409616, 8567683, 8662720, 9378707, 10777604, 11096114 and 3 more]; FTCD [PMID 7901203, 8567683, 9378707, 10773664, 11096114, 11948179 and 3 more]; MTHFD1 [PMID 1881876, 2786332, 9378707, 11948179, 14966129]; MTHFD1L [PMID 9378707, 16171773]; MTHFD2.